Pathway figure: Disturbed metabolic pathways in CAP-resistant strains
Paper: Integrated Genomic and Proteomic Analyses of High-level Chloramphenicol Resistance in Campylobacter jejuni. Hui Li, et al. Sci Rep. 2017;7:16973. PMC5716995, F4

Caption: Schematic representation of disturbed metabolic pathways in CAP-resistant strains including ABC transporter, oxidative phosphorylation, ribosomal assembly, and two-component system. Disturbed metabolic pathway were indicated in RED.
